11-hydroxytestosterone
Equus caballus, Comparative Toxicogenomics Database, MeSH C037914

Interactions in context:
- CYP3A95 protein results in increased chemical synthesis of 11-hydroxytestosterone (PMID 24479850)

Effects on cell and tissue processes:
- [Ketoconazole results in decreased androgen metabolic process] which results in decreased chemical synthesis of 11-hydroxytestosterone, in Microsomes, Liver (PMID 24479850)
- [Quercetin results in decreased androgen metabolic process] which results in decreased chemical synthesis of 11-hydroxytestosterone, in Microsomes, Liver (PMID 24479850)
- [Troleandomycin results in decreased androgen metabolic process] which results in decreased chemical synthesis of 11-hydroxytestosterone, in Microsomes, Liver (PMID 24479850)
